a 1,N(2)-etheno-2'-deoxyguanosine in double-stranded DNA + H2O = 1,N(2)-ethenoguanine + a 2'-deoxyribose 5'-monophosphate in double-stranded DNA
Rhea reaction RHEA:83619

Left side:
- a 1,N(2)-etheno-2'-deoxyguanosine in double-stranded DNA: GENERIC:17910; reactive part 1,N(2)-etheno-dGMP residue (CHEBI:189586)
- H2O [water]: CHEBI:15377; formula H2O, charge 0; SMILES O
Right side:
- 1,N(2)-ethenoguanine [1,N2-ethenoguanine]: CHEBI:134096; formula C7H5N5O, charge 0; SMILES O=c1c2nc[nH]c2nc2[nH]ccn12
- a 2'-deoxyribose 5'-monophosphate in double-stranded DNA: GENERIC:14231; reactive part a 2'-deoxyribose 5'-monophosphate residue (CHEBI:139095)
Reaction SMILES (left to right): *O[C@H]1C[C@H](N2C=NC3=C2N=C2NC=CN2C3=O)O[C@@H]1COP(*)(=O)[O-].[H]O[H]>>O=C1C2=C(N=C3NC=CN13)NC=N2.*O[C@H]1CC(O)O[C@@H]1COP(*)(=O)[O-]
Status: approved, chemically balanced.

Literature: PMID:8302827, PMID:12016206
